Protein: CCND3 (cyclin D3)
Organism: Homo sapiens
Source: PhosphoSitePlus regulatory sites
Protein type: Activator; Cell cycle regulation; Nuclear receptor co-regulator
UniProt: P30281

Modified sites with a known effect (1):
- T283 phosphorylation: QGPSQTStPTDVTAI | function: protein degradation; molecular association, regulation; ubiquitination; intracellular localization; phosphorylation | process: cell cycle regulation; carcinogenesis, inhibited; carcinogenesis, altered; apoptosis, induced; cell growth, inhibited; cell growth, altered | protein binding: FBXL8 (induced) | note: increases Rb phosphorylation in tissues from CCND3 wt and CCND3 T283A AML patients | PMID 15252116; 15326477; 16331257; 22885699; 33020271; 33122824; 34103301
